monomethylarsonic acid (part 2 of 5)
Mus musculus, Comparative Toxicogenomics Database, MeSH C020300

- [sodium arsenate co-treated with sodium arsenite co-treated with monomethylarsonic acid co-treated with Cacodylic Acid] results in increased expression of CTNNA3 mRNA (PMID 34876320)
- [sodium arsenate co-treated with sodium arsenite co-treated with monomethylarsonic acid co-treated with Cacodylic Acid] results in increased expression of CXCL10 mRNA (PMID 34876320)
- [sodium arsenate co-treated with sodium arsenite co-treated with monomethylarsonic acid co-treated with Cacodylic Acid] results in increased expression of CXCL9 mRNA (PMID 34876320)
- [sodium arsenate co-treated with sodium arsenite co-treated with monomethylarsonic acid co-treated with Cacodylic Acid] results in increased expression of CYBB mRNA (PMID 34876320)
- [sodium arsenate co-treated with sodium arsenite co-treated with monomethylarsonic acid co-treated with Cacodylic Acid] results in decreased expression of CYP1A1 mRNA (PMID 34876320)
- [sodium arsenate co-treated with sodium arsenite co-treated with monomethylarsonic acid co-treated with Cacodylic Acid] results in increased expression of CYP4F18 mRNA (PMID 34876320)
- [sodium arsenate co-treated with sodium arsenite co-treated with monomethylarsonic acid co-treated with Cacodylic Acid] results in increased expression of DAB1 mRNA (PMID 34876320)
- [sodium arsenate co-treated with sodium arsenite co-treated with monomethylarsonic acid co-treated with Cacodylic Acid] results in increased expression of DBP mRNA (PMID 34876320)
- [sodium arsenate co-treated with sodium arsenite co-treated with monomethylarsonic acid co-treated with Cacodylic Acid] results in increased expression of DCLK3 mRNA (PMID 34876320)
- [sodium arsenate co-treated with sodium arsenite co-treated with monomethylarsonic acid co-treated with Cacodylic Acid] results in increased expression of DEF6 mRNA (PMID 34876320)
- [sodium arsenate co-treated with sodium arsenite co-treated with monomethylarsonic acid co-treated with Cacodylic Acid] results in decreased expression of DEFA21 mRNA (PMID 34876320)
- [sodium arsenate co-treated with sodium arsenite co-treated with monomethylarsonic acid co-treated with Cacodylic Acid] results in decreased expression of DEFA22 mRNA (PMID 34876320)
- [sodium arsenate co-treated with sodium arsenite co-treated with monomethylarsonic acid co-treated with Cacodylic Acid] results in decreased expression of DEFA29 mRNA (PMID 34876320)
- [sodium arsenate co-treated with sodium arsenite co-treated with monomethylarsonic acid co-treated with Cacodylic Acid] results in decreased expression of DEFA34 mRNA (PMID 34876320)
- [sodium arsenate co-treated with sodium arsenite co-treated with monomethylarsonic acid co-treated with Cacodylic Acid] results in decreased expression of DEFA36 mRNA (PMID 34876320)
- [sodium arsenate co-treated with sodium arsenite co-treated with monomethylarsonic acid co-treated with Cacodylic Acid] results in decreased expression of DEFA40 mRNA (PMID 34876320)
- [sodium arsenate co-treated with sodium arsenite co-treated with monomethylarsonic acid co-treated with Cacodylic Acid] results in decreased expression of DEFA41 mRNA (PMID 34876320)
- [sodium arsenate co-treated with sodium arsenite co-treated with monomethylarsonic acid co-treated with Cacodylic Acid] results in decreased expression of DEFA42 mRNA (PMID 34876320)
- [sodium arsenate co-treated with sodium arsenite co-treated with monomethylarsonic acid co-treated with Cacodylic Acid] results in increased expression of DHCR7 mRNA (PMID 34876320)
- [sodium arsenate co-treated with sodium arsenite co-treated with monomethylarsonic acid co-treated with Cacodylic Acid] results in decreased expression of DHRS9 mRNA (PMID 34876320)
- [sodium arsenate co-treated with sodium arsenite co-treated with monomethylarsonic acid co-treated with Cacodylic Acid] results in increased expression of DIRAS2 mRNA (PMID 34876320)
- [sodium arsenate co-treated with sodium arsenite co-treated with monomethylarsonic acid co-treated with Cacodylic Acid] results in increased expression of DLX1AS mRNA (PMID 34876320)
- [sodium arsenate co-treated with sodium arsenite co-treated with monomethylarsonic acid co-treated with Cacodylic Acid] results in decreased expression of DNAH10 mRNA (PMID 34876320)
- [sodium arsenate co-treated with sodium arsenite co-treated with monomethylarsonic acid co-treated with Cacodylic Acid] results in decreased expression of DNAI4 mRNA (PMID 34876320)
- [sodium arsenate co-treated with sodium arsenite co-treated with monomethylarsonic acid co-treated with Cacodylic Acid] results in increased expression of DNAJB13 mRNA (PMID 34876320)
- [sodium arsenate co-treated with sodium arsenite co-treated with monomethylarsonic acid co-treated with Cacodylic Acid] results in increased expression of DNAJB3 mRNA (PMID 34876320)
- [sodium arsenate co-treated with sodium arsenite co-treated with monomethylarsonic acid co-treated with Cacodylic Acid] results in decreased expression of DNASE1L2 mRNA (PMID 34876320)
- [sodium arsenate co-treated with sodium arsenite co-treated with monomethylarsonic acid co-treated with Cacodylic Acid] results in increased expression of DNASE1L3 mRNA (PMID 34876320)
- [sodium arsenate co-treated with sodium arsenite co-treated with monomethylarsonic acid co-treated with Cacodylic Acid] results in decreased expression of DNM3OS mRNA (PMID 34876320)
- [sodium arsenate co-treated with sodium arsenite co-treated with monomethylarsonic acid co-treated with Cacodylic Acid] results in increased expression of DOCK10 mRNA (PMID 34876320)
- [sodium arsenate co-treated with sodium arsenite co-treated with monomethylarsonic acid co-treated with Cacodylic Acid] results in increased expression of DOCK2 mRNA (PMID 34876320)
- [sodium arsenate co-treated with sodium arsenite co-treated with monomethylarsonic acid co-treated with Cacodylic Acid] results in increased expression of DOK3 mRNA (PMID 34876320)
- [sodium arsenate co-treated with sodium arsenite co-treated with monomethylarsonic acid co-treated with Cacodylic Acid] results in decreased expression of DRD3 mRNA (PMID 34876320)
- [sodium arsenate co-treated with sodium arsenite co-treated with monomethylarsonic acid co-treated with Cacodylic Acid] results in decreased expression of DUOX2 mRNA (PMID 34876320)
- [sodium arsenate co-treated with sodium arsenite co-treated with monomethylarsonic acid co-treated with Cacodylic Acid] results in decreased expression of DUOXA1 mRNA (PMID 34876320)
- [sodium arsenate co-treated with sodium arsenite co-treated with monomethylarsonic acid co-treated with Cacodylic Acid] results in decreased expression of DUOXA2 mRNA (PMID 34876320)
- [sodium arsenate co-treated with sodium arsenite co-treated with monomethylarsonic acid co-treated with Cacodylic Acid] results in decreased expression of DUSP1 mRNA (PMID 34876320)
- [sodium arsenate co-treated with sodium arsenite co-treated with monomethylarsonic acid co-treated with Cacodylic Acid] results in increased expression of DUSP2 mRNA (PMID 34876320)
- [sodium arsenate co-treated with sodium arsenite co-treated with monomethylarsonic acid co-treated with Cacodylic Acid] results in decreased expression of DUSP6 mRNA (PMID 34876320)
- [sodium arsenate co-treated with sodium arsenite co-treated with monomethylarsonic acid co-treated with Cacodylic Acid] results in increased expression of EAF2 mRNA (PMID 34876320)
- [sodium arsenate co-treated with sodium arsenite co-treated with monomethylarsonic acid co-treated with Cacodylic Acid] results in increased expression of EAR2 mRNA (PMID 34876320)
- [sodium arsenate co-treated with sodium arsenite co-treated with monomethylarsonic acid co-treated with Cacodylic Acid] results in increased expression of EDN1 mRNA (PMID 34876320)
- [sodium arsenate co-treated with sodium arsenite co-treated with monomethylarsonic acid co-treated with Cacodylic Acid] results in increased expression of EEF2-PS2 mRNA (PMID 34876320)
- [sodium arsenate co-treated with sodium arsenite co-treated with monomethylarsonic acid co-treated with Cacodylic Acid] results in increased expression of EFNA3 mRNA (PMID 34876320)
- [sodium arsenate co-treated with sodium arsenite co-treated with monomethylarsonic acid co-treated with Cacodylic Acid] results in increased expression of EGR3 mRNA (PMID 34876320)
- [sodium arsenate co-treated with sodium arsenite co-treated with monomethylarsonic acid co-treated with Cacodylic Acid] results in increased expression of ELFN2 mRNA (PMID 34876320)
- [sodium arsenate co-treated with sodium arsenite co-treated with monomethylarsonic acid co-treated with Cacodylic Acid] results in increased expression of ENDOU mRNA (PMID 34876320)
- [sodium arsenate co-treated with sodium arsenite co-treated with monomethylarsonic acid co-treated with Cacodylic Acid] results in decreased expression of EOMES mRNA (PMID 34876320)
- [sodium arsenate co-treated with sodium arsenite co-treated with monomethylarsonic acid co-treated with Cacodylic Acid] results in increased expression of EPM2A mRNA (PMID 34876320)
- [sodium arsenate co-treated with sodium arsenite co-treated with monomethylarsonic acid co-treated with Cacodylic Acid] results in decreased expression of EREG mRNA (PMID 34876320)
- [sodium arsenate co-treated with sodium arsenite co-treated with monomethylarsonic acid co-treated with Cacodylic Acid] results in decreased expression of ETNK2 mRNA (PMID 34876320)
- [sodium arsenate co-treated with sodium arsenite co-treated with monomethylarsonic acid co-treated with Cacodylic Acid] results in increased expression of ETS1 mRNA (PMID 34876320)
- [sodium arsenate co-treated with sodium arsenite co-treated with monomethylarsonic acid co-treated with Cacodylic Acid] results in decreased expression of EXPH5 mRNA (PMID 34876320)
- [sodium arsenate co-treated with sodium arsenite co-treated with monomethylarsonic acid co-treated with Cacodylic Acid] results in increased expression of FABP1 mRNA (PMID 34876320)
- [sodium arsenate co-treated with sodium arsenite co-treated with monomethylarsonic acid co-treated with Cacodylic Acid] results in increased expression of FABP3 mRNA (PMID 34876320)
- [sodium arsenate co-treated with sodium arsenite co-treated with monomethylarsonic acid co-treated with Cacodylic Acid] results in decreased expression of FAM151A mRNA (PMID 34876320)
- [sodium arsenate co-treated with sodium arsenite co-treated with monomethylarsonic acid co-treated with Cacodylic Acid] results in decreased expression of FAM161B mRNA (PMID 34876320)
- [sodium arsenate co-treated with sodium arsenite co-treated with monomethylarsonic acid co-treated with Cacodylic Acid] results in increased expression of FAM169B mRNA (PMID 34876320)
- [sodium arsenate co-treated with sodium arsenite co-treated with monomethylarsonic acid co-treated with Cacodylic Acid] results in increased expression of FAM89A mRNA (PMID 34876320)
- [sodium arsenate co-treated with sodium arsenite co-treated with monomethylarsonic acid co-treated with Cacodylic Acid] results in increased expression of FBP1 mRNA (PMID 34876320)
- [sodium arsenate co-treated with sodium arsenite co-treated with monomethylarsonic acid co-treated with Cacodylic Acid] results in decreased expression of FBXL22 mRNA (PMID 34876320)
- [sodium arsenate co-treated with sodium arsenite co-treated with monomethylarsonic acid co-treated with Cacodylic Acid] results in decreased expression of FBXO24 mRNA (PMID 34876320)
- [sodium arsenate co-treated with sodium arsenite co-treated with monomethylarsonic acid co-treated with Cacodylic Acid] results in increased expression of FCER2A mRNA (PMID 34876320)
- [sodium arsenate co-treated with sodium arsenite co-treated with monomethylarsonic acid co-treated with Cacodylic Acid] results in increased expression of FCRL1 mRNA (PMID 34876320)
- [sodium arsenate co-treated with sodium arsenite co-treated with monomethylarsonic acid co-treated with Cacodylic Acid] results in increased expression of FCRLA mRNA (PMID 34876320)
- [sodium arsenate co-treated with sodium arsenite co-treated with monomethylarsonic acid co-treated with Cacodylic Acid] results in increased expression of FDFT1 mRNA (PMID 34876320)
- [sodium arsenate co-treated with sodium arsenite co-treated with monomethylarsonic acid co-treated with Cacodylic Acid] results in increased expression of FDPS mRNA (PMID 34876320)
- [sodium arsenate co-treated with sodium arsenite co-treated with monomethylarsonic acid co-treated with Cacodylic Acid] results in decreased expression of FER1L5 mRNA (PMID 34876320)
- [sodium arsenate co-treated with sodium arsenite co-treated with monomethylarsonic acid co-treated with Cacodylic Acid] results in increased expression of FFAR1 mRNA (PMID 34876320)
- [sodium arsenate co-treated with sodium arsenite co-treated with monomethylarsonic acid co-treated with Cacodylic Acid] results in decreased expression of FGF11 mRNA (PMID 34876320)
- [sodium arsenate co-treated with sodium arsenite co-treated with monomethylarsonic acid co-treated with Cacodylic Acid] results in increased expression of FGFBP3 mRNA (PMID 34876320)
- [sodium arsenate co-treated with sodium arsenite co-treated with monomethylarsonic acid co-treated with Cacodylic Acid] results in increased expression of FGR mRNA (PMID 34876320)
- [sodium arsenate co-treated with sodium arsenite co-treated with monomethylarsonic acid co-treated with Cacodylic Acid] results in increased expression of FLACC1 mRNA (PMID 34876320)
- [sodium arsenate co-treated with sodium arsenite co-treated with monomethylarsonic acid co-treated with Cacodylic Acid] results in increased expression of FLI1 mRNA (PMID 34876320)
- [sodium arsenate co-treated with sodium arsenite co-treated with monomethylarsonic acid co-treated with Cacodylic Acid] results in increased expression of FLNC mRNA (PMID 34876320)
- [sodium arsenate co-treated with sodium arsenite co-treated with monomethylarsonic acid co-treated with Cacodylic Acid] results in increased expression of FLT3 mRNA (PMID 34876320)
- [sodium arsenate co-treated with sodium arsenite co-treated with monomethylarsonic acid co-treated with Cacodylic Acid] results in increased expression of FNDC10 mRNA (PMID 34876320)
- [sodium arsenate co-treated with sodium arsenite co-treated with monomethylarsonic acid co-treated with Cacodylic Acid] results in decreased expression of FOS mRNA (PMID 34876320)
- [sodium arsenate co-treated with sodium arsenite co-treated with monomethylarsonic acid co-treated with Cacodylic Acid] results in decreased expression of FPR1 mRNA (PMID 34876320)
- [sodium arsenate co-treated with sodium arsenite co-treated with monomethylarsonic acid co-treated with Cacodylic Acid] results in increased expression of FSCN1 mRNA (PMID 34876320)
- [sodium arsenate co-treated with sodium arsenite co-treated with monomethylarsonic acid co-treated with Cacodylic Acid] results in decreased expression of FUT1 mRNA (PMID 34876320)
- [sodium arsenate co-treated with sodium arsenite co-treated with monomethylarsonic acid co-treated with Cacodylic Acid] results in decreased expression of GADD45A mRNA (PMID 34876320)
- [sodium arsenate co-treated with sodium arsenite co-treated with monomethylarsonic acid co-treated with Cacodylic Acid] results in increased expression of GBP4 mRNA (PMID 34876320)
- [sodium arsenate co-treated with sodium arsenite co-treated with monomethylarsonic acid co-treated with Cacodylic Acid] results in increased expression of GBP9 mRNA (PMID 34876320)
- [sodium arsenate co-treated with sodium arsenite co-treated with monomethylarsonic acid co-treated with Cacodylic Acid] results in decreased expression of GCH1 mRNA (PMID 34876320)
- [sodium arsenate co-treated with sodium arsenite co-treated with monomethylarsonic acid co-treated with Cacodylic Acid] results in increased expression of GCSAM mRNA (PMID 34876320)
- [sodium arsenate co-treated with sodium arsenite co-treated with monomethylarsonic acid co-treated with Cacodylic Acid] results in increased expression of GDF15 mRNA (PMID 34876320)
- [sodium arsenate co-treated with sodium arsenite co-treated with monomethylarsonic acid co-treated with Cacodylic Acid] results in increased expression of GIMAP5 mRNA (PMID 34876320)
- [sodium arsenate co-treated with sodium arsenite co-treated with monomethylarsonic acid co-treated with Cacodylic Acid] results in increased expression of GIMAP6 mRNA (PMID 34876320)
- [sodium arsenate co-treated with sodium arsenite co-treated with monomethylarsonic acid co-treated with Cacodylic Acid] results in increased expression of GIMAP8 mRNA (PMID 34876320)
- [sodium arsenate co-treated with sodium arsenite co-treated with monomethylarsonic acid co-treated with Cacodylic Acid] results in increased expression of GLI1 mRNA (PMID 34876320)
- [sodium arsenate co-treated with sodium arsenite co-treated with monomethylarsonic acid co-treated with Cacodylic Acid] results in decreased expression of GLRB mRNA (PMID 34876320)
- [sodium arsenate co-treated with sodium arsenite co-treated with monomethylarsonic acid co-treated with Cacodylic Acid] results in increased expression of GNA15 mRNA (PMID 34876320)
- [sodium arsenate co-treated with sodium arsenite co-treated with monomethylarsonic acid co-treated with Cacodylic Acid] results in increased expression of GNAT1 mRNA (PMID 34876320)
- [sodium arsenate co-treated with sodium arsenite co-treated with monomethylarsonic acid co-treated with Cacodylic Acid] results in increased expression of GPR132 mRNA (PMID 34876320)
- [sodium arsenate co-treated with sodium arsenite co-treated with monomethylarsonic acid co-treated with Cacodylic Acid] results in increased expression of GPR157 mRNA (PMID 34876320)
- [sodium arsenate co-treated with sodium arsenite co-treated with monomethylarsonic acid co-treated with Cacodylic Acid] results in decreased expression of GPR17 mRNA (PMID 34876320)
- [sodium arsenate co-treated with sodium arsenite co-treated with monomethylarsonic acid co-treated with Cacodylic Acid] results in increased expression of GPR174 mRNA (PMID 34876320)
- [sodium arsenate co-treated with sodium arsenite co-treated with monomethylarsonic acid co-treated with Cacodylic Acid] results in increased expression of GPR179 mRNA (PMID 34876320)
- [sodium arsenate co-treated with sodium arsenite co-treated with monomethylarsonic acid co-treated with Cacodylic Acid] results in increased expression of GPR18 mRNA (PMID 34876320)
- [sodium arsenate co-treated with sodium arsenite co-treated with monomethylarsonic acid co-treated with Cacodylic Acid] results in increased expression of GPR183 mRNA (PMID 34876320)
- [sodium arsenate co-treated with sodium arsenite co-treated with monomethylarsonic acid co-treated with Cacodylic Acid] results in increased expression of GPR34 mRNA (PMID 34876320)
- [sodium arsenate co-treated with sodium arsenite co-treated with monomethylarsonic acid co-treated with Cacodylic Acid] results in decreased expression of GPX7 mRNA (PMID 34876320)
- [sodium arsenate co-treated with sodium arsenite co-treated with monomethylarsonic acid co-treated with Cacodylic Acid] results in increased expression of GRAMD2A mRNA (PMID 34876320)
- [sodium arsenate co-treated with sodium arsenite co-treated with monomethylarsonic acid co-treated with Cacodylic Acid] results in increased expression of GRAP mRNA (PMID 34876320)
- [sodium arsenate co-treated with sodium arsenite co-treated with monomethylarsonic acid co-treated with Cacodylic Acid] results in decreased expression of GUCA1B mRNA (PMID 34876320)
- [sodium arsenate co-treated with sodium arsenite co-treated with monomethylarsonic acid co-treated with Cacodylic Acid] results in increased expression of GZMK mRNA (PMID 34876320)
- [sodium arsenate co-treated with sodium arsenite co-treated with monomethylarsonic acid co-treated with Cacodylic Acid] results in increased expression of H2-DMB2 mRNA (PMID 34876320)
- [sodium arsenate co-treated with sodium arsenite co-treated with monomethylarsonic acid co-treated with Cacodylic Acid] results in increased expression of H2-EB2 mRNA (PMID 34876320)
- [sodium arsenate co-treated with sodium arsenite co-treated with monomethylarsonic acid co-treated with Cacodylic Acid] results in increased expression of H2-M2 mRNA (PMID 34876320)
- [sodium arsenate co-treated with sodium arsenite co-treated with monomethylarsonic acid co-treated with Cacodylic Acid] results in increased expression of H2-OA mRNA (PMID 34876320)
- [sodium arsenate co-treated with sodium arsenite co-treated with monomethylarsonic acid co-treated with Cacodylic Acid] results in increased expression of H2-OB mRNA (PMID 34876320)
- [sodium arsenate co-treated with sodium arsenite co-treated with monomethylarsonic acid co-treated with Cacodylic Acid] results in decreased expression of H2-Q3 mRNA (PMID 34876320)
- [sodium arsenate co-treated with sodium arsenite co-treated with monomethylarsonic acid co-treated with Cacodylic Acid] results in decreased expression of H4C14 mRNA (PMID 34876320)
- [sodium arsenate co-treated with sodium arsenite co-treated with monomethylarsonic acid co-treated with Cacodylic Acid] results in increased expression of HAAO mRNA (PMID 34876320)
- [sodium arsenate co-treated with sodium arsenite co-treated with monomethylarsonic acid co-treated with Cacodylic Acid] results in increased expression of HCLS1 mRNA (PMID 34876320)
- [sodium arsenate co-treated with sodium arsenite co-treated with monomethylarsonic acid co-treated with Cacodylic Acid] results in increased expression of HCN2 mRNA (PMID 34876320)
- [sodium arsenate co-treated with sodium arsenite co-treated with monomethylarsonic acid co-treated with Cacodylic Acid] results in increased expression of HDC mRNA (PMID 34876320)
- [sodium arsenate co-treated with sodium arsenite co-treated with monomethylarsonic acid co-treated with Cacodylic Acid] results in increased expression of HHAT mRNA (PMID 34876320)
- [sodium arsenate co-treated with sodium arsenite co-treated with monomethylarsonic acid co-treated with Cacodylic Acid] results in increased expression of HHEX mRNA (PMID 34876320)
- [sodium arsenate co-treated with sodium arsenite co-treated with monomethylarsonic acid co-treated with Cacodylic Acid] results in decreased expression of HK2 mRNA (PMID 34876320)
- [sodium arsenate co-treated with sodium arsenite co-treated with monomethylarsonic acid co-treated with Cacodylic Acid] results in increased expression of HMGB1-PS8 mRNA (PMID 34876320)
- [sodium arsenate co-treated with sodium arsenite co-treated with monomethylarsonic acid co-treated with Cacodylic Acid] results in increased expression of HMGCS1 mRNA (PMID 34876320)
- [sodium arsenate co-treated with sodium arsenite co-treated with monomethylarsonic acid co-treated with Cacodylic Acid] results in increased expression of HMGCS2 mRNA (PMID 34876320)
- [sodium arsenate co-treated with sodium arsenite co-treated with monomethylarsonic acid co-treated with Cacodylic Acid] results in decreased expression of HNF1AOS1 mRNA (PMID 34876320)
- [sodium arsenate co-treated with sodium arsenite co-treated with monomethylarsonic acid co-treated with Cacodylic Acid] results in increased expression of HOGA1 mRNA (PMID 34876320)
- [sodium arsenate co-treated with sodium arsenite co-treated with monomethylarsonic acid co-treated with Cacodylic Acid] results in increased expression of HOXD3OS1 mRNA (PMID 34876320)
- [sodium arsenate co-treated with sodium arsenite co-treated with monomethylarsonic acid co-treated with Cacodylic Acid] results in decreased expression of HPCA mRNA (PMID 34876320)
- [sodium arsenate co-treated with sodium arsenite co-treated with monomethylarsonic acid co-treated with Cacodylic Acid] results in decreased expression of HS3ST3B1 mRNA (PMID 34876320)
- [sodium arsenate co-treated with sodium arsenite co-treated with monomethylarsonic acid co-treated with Cacodylic Acid] results in increased expression of HSF2BP mRNA (PMID 34876320)
- [sodium arsenate co-treated with sodium arsenite co-treated with monomethylarsonic acid co-treated with Cacodylic Acid] results in decreased expression of HSPA1A mRNA (PMID 34876320)
- [sodium arsenate co-treated with sodium arsenite co-treated with monomethylarsonic acid co-treated with Cacodylic Acid] results in decreased expression of HSPA1B mRNA (PMID 34876320)
- [sodium arsenate co-treated with sodium arsenite co-treated with monomethylarsonic acid co-treated with Cacodylic Acid] results in decreased expression of HSPA8 mRNA (PMID 34876320)
- [sodium arsenate co-treated with sodium arsenite co-treated with monomethylarsonic acid co-treated with Cacodylic Acid] results in increased expression of HSPB7 mRNA (PMID 34876320)
- [sodium arsenate co-treated with sodium arsenite co-treated with monomethylarsonic acid co-treated with Cacodylic Acid] results in decreased expression of HSPH1 mRNA (PMID 34876320)
